RHEA:12396: dTDP-galactose 6-dehydrogenase

Enzyme classification: EC 1.1.1.186, dTDP-galactose 6-dehydrogenase
Equation: dTDP-D-galactose + 2 NADP(+) + H2O = dTDP-D-galacturonate + 2 NADPH + 3 H(+)
Participants:
- dTDP-D-galactose [dTDP-D-galactose(2−)]: CHEBI:57275; formula C16H24N2O16P2, charge -2; SMILES Cc1cn([C@H]2C[C@H](O)[C@@H](COP(=O)([O-])OP(=O)([O-])OC3O[C@H](CO)[C@H](O)[C@H](O)[C@H]3O)O2)c(=O)[nH]c1=O
- H2O [water]: CHEBI:15377; formula H2O, charge 0; SMILES O
- 2 x NADP(+) [NADP(3−)]: CHEBI:58349; formula C21H25N7O17P3, charge -3; SMILES NC(=O)c1ccc[n+]([C@@H]2O[C@H](COP(=O)([O-])OP(=O)([O-])OC[C@H]3O[C@@H](n4cnc5c(N)ncnc54)[C@H](OP(=O)([O-])[O-])[C@@H]3O)[C@@H](O)[C@H]2O)c1
- dTDP-D-galacturonate [dTDP-D-galacturonate(3−)]: CHEBI:58081; formula C16H21N2O17P2, charge -3; SMILES Cc1cn([C@H]2C[C@H](O)[C@@H](COP(=O)([O-])OP(=O)([O-])OC3O[C@H](C(=O)[O-])[C@H](O)[C@H](O)[C@H]3O)O2)c(=O)[nH]c1=O
- 2 x NADPH [NADPH(4−)]: CHEBI:57783; formula C21H26N7O17P3, charge -4; SMILES NC(=O)C1=CN([C@@H]2O[C@H](COP(=O)([O-])OP(=O)([O-])OC[C@H]3O[C@@H](n4cnc5c(N)ncnc54)[C@H](OP(=O)([O-])[O-])[C@@H]3O)[C@@H](O)[C@H]2O)C=CC1
- 3 x H(+) [hydron]: CHEBI:15378; formula H, charge 1; SMILES [H+]
Reaction SMILES (left to right): CC1=CN([C@H]2C[C@H](O)[C@@H](COP(=O)([O-])OP(=O)([O-])OC3O[C@H](CO)[C@H](O)[C@H](O)[C@H]3O)O2)C(=O)NC1=O.NC(=O)C1=CC=C[N+]([C@@H]2O[C@H](COP(=O)([O-])OP(=O)([O-])OC[C@H]3O[C@@H](N4C=NC5=C4N=CN=C5N)[C@H](OP(=O)([O-])[O-])[C@@H]3O)[C@@H](O)[C@H]2O)=C1.NC(=O)C1=CC=C[N+]([C@@H]2O[C@H](COP(=O)([O-])OP(=O)([O-])OC[C@H]3O[C@@H](N4C=NC5=C4N=CN=C5N)[C@H](OP(=O)([O-])[O-])[C@@H]3O)[C@@H](O)[C@H]2O)=C1.[H]O[H]>>CC1=CN([C@H]2C[C@H](O)[C@@H](COP(=O)([O-])OP(=O)([O-])OC3O[C@H](C(=O)[O-])[C@H](O)[C@H](O)[C@H]3O)O2)C(=O)NC1=O.NC(=O)C1=CN([C@@H]2O[C@H](COP(=O)([O-])OP(=O)([O-])OC[C@H]3O[C@@H](N4C=NC5=C4N=CN=C5N)[C@H](OP(=O)([O-])[O-])[C@@H]3O)[C@@H](O)[C@H]2O)C=CC1.NC(=O)C1=CN([C@@H]2O[C@H](COP(=O)([O-])OP(=O)([O-])OC[C@H]3O[C@@H](N4C=NC5=C4N=CN=C5N)[C@H](OP(=O)([O-])[O-])[C@@H]3O)[C@@H](O)[C@H]2O)C=CC1.[H+].[H+].[H+]
Status: approved, chemically balanced.
Gene Ontology function: GO:0033701 dTDP-galactose 6-dehydrogenase activity
Cross-references: MetaCyc DTDP-GALACTOSE-6-DEHYDROGENASE-RXN; KEGG R07150

Literature: PMID:4381717
